Curated chemical-gene interactions, Comparative Toxicogenomics Database
Organism: Mus musculus

The compound results in decreased activity of protein:
- Vegfa (PMID 23523585)

Compound: 2-(3'-methoxyphenyl)-6-pyrrolidinyl-4-quinazolinone (MeSH C416653)
